Type: synthetic organic, approved drug

Targets:
- ETA receptor [EDNRA] (antagonist, selective; pA2 9.5; human; PMID 9399983)
- ETA receptor [EDNRA] (antagonist, selective; pKi 9.9; human; PMID 9703472)
- ETB receptor [EDNRB] (antagonist; pKi 6.8; human; PMID 9703472)

Ligand: clazosentan